Ortholog: Rab5 GDP/GTP exchange factor
KEGG ortholog K20131
Symbol: RABGEF1

## Pathways
  Mitophagy - animal (map04137)
  Phagosome (map04145)

## Functional classification
  KEGG Orthology (KO) > Brite Hierarchies > Protein families: genetic information processing > Membrane trafficking
  Membrane trafficking > Endocytosis > Rab GTPases and associated proteins > Rab associated proteins
  Membrane trafficking > Protein recycling > Rab GTPases and associated proteins > Other Rab GTPase associated proteins

## Genes in model organisms
  Homo sapiens (human): RABGEF1
  Mus musculus (house mouse): Rabgef1
  Drosophila melanogaster (fruit fly): Rabex-5
  Caenorhabditis elegans (nematode): rabx-5
  Saccharomyces cerevisiae (budding yeast): VPS9
  Arabidopsis thaliana (thale cress): VPS9A, VPS9B
  Rattus norvegicus (rat): Rabgef1
  Danio rerio (zebrafish): rabgef1, rabgef1l
  Schizosaccharomyces pombe (fission yeast): vps901
  Oryza sativa japonica (Japanese rice): GPA2, 4334742

## Cross-references
  GO: 0005085 0031267

## References
  Horiuchi H et al. A novel Rab5 GDP/GTP exchange factor complexed to Rabaptin-5 links nucleotide exchange to effector recruitment and function. Cell 90:1149-59 (1997) PMID:9323142
